mdh-1, Protein MDH-1 (Caenorhabditis elegans)

Lipid-related gene in the LIPID MAPS Proteome Database (LMP008274). Gene ID 179041. UniProt Q9UAV5, Q8IA49, Q8IA50.

Synonyms: CELE_F46E10.10
Catalytic Activity: (S)-malate + NAD(+) = oxaloacetate + NADH.
Similarity: Belongs to the LDH/MDH superfamily. MDH type 2 family.
GO process: cellular carbohydrate metabolic process (IEA); malate metabolic process (IEA); tricarboxylic acid cycle (IEA)
GO component: mitochondrion (IDA); FL-malate dehydrogenase activity (IEA)
Domains: L-lactate/malate dehydrogenase; Lactate dehydrogenase/glycoside hydrolase, family 4, C-terminal; Lactate/malate dehydrogenase, C-terminal; Lactate/malate dehydrogenase, N-terminal; Malate dehydrogenase, active site; Malate_DH_type2; NAD(P)-binding domain